CCDC65 (Homo sapiens): relations recorded in Comparative Toxicogenomics Database

CCDC65 is affected by 2,2',4,4',5,5'-hexachlorobiphenyl [PMID 23146750]; 2,3,7,8-tetrachlorodibenzodioxine [PMID 21570461, 22298810]; 2-palmitoylglycerol [PMID 37199045]; N(alpha)-methyl-L-tryptophan [PMID 31054353]; acrylamide [PMID 32763439]; aristolochic acid A [PMID 33212167]; benzo[a]pyrene [PMID 27901495]; bisphenol A [PMID 31601247]; cisplatin [PMID 27392435]; methyl methanesulfonate [PMID 23649840]; rotenone [PMID 29955902].